# MEX67-NXT1 mRNA nuclear export factor complex
Organism: Schizosaccharomyces pombe 972h-
Complex Portal accession: CPX-8938

Mediates the export of bulk mRNA through direct interactions with both the mRNA cargo and nuclear pore proteins that contain characteristic phenylalanine-glycine repeating sequence motifs (FG-nucleoporins).

Gene Ontology: nuclear RNA export factor complex (GO:0042272); mRNA export from nucleus (GO:0006406); RNA binding (GO:0003723)

Components:
1. nxt1 (NTF2-related export protein 1, UniProt P0CAN8)
2. mex67 (mRNA export factor mex67, UniProt Q9Y8G3)

Evidence: biological system reconstruction evidence based on inference from background scientific knowledge used in manual assertion (ECO:0005547)
References: PMID 14963046